(R)-pantothenate biosynthesis in Xanthomonas oryzae pv. oryzae (strain PXO99A)

Class: Cofactor biosynthesis

Sub-pathway: (R)-pantoate from 3-methyl-2-oxobutanoate
Step 1 of 2: 3-methyl-2-oxobutanoate hydroxymethyltransferase, gene panB (PXO_00690), UniProt B2SJL8, EC 2.1.2.11
  (6R)-5,10-methylene-5,6,7,8-tetrahydrofolate + 3-methyl-2-oxobutanoate + H2O = 2-dehydropantoate + (6S)-5,6,7,8-tetrahydrofolate [RHEA:11824]
  Cofactors: Mg(2+)
  Location: Cytoplasm
  Evidence for the pathway: by sequence model

Sub-pathway: (R)-pantothenate from (R)-pantoate and beta-alanine
Step 1 of 1: Pantothenate synthetase, gene panC (PXO_00689), UniProt B2SJL9, EC 6.3.2.1
  (R)-pantoate + beta-alanine + ATP = (R)-pantothenate + AMP + diphosphate + H(+) [RHEA:10912]
  Location: Cytoplasm
  Evidence for the pathway: by sequence model
